Reaction: Photon (417 to 472 nm, indigo/blue) (MNXM145796) + Protochlorophyllide a (MNXM163566) + NADPH (MNXM738702) = NADP(+) (MNXM5) + Chlorophyllide a (MNXM735405)
Not balanced or not checked.
Compounds:
- Photon (417 to 472 nm, indigo/blue) (MNXM145796; biggM:photon450)
- Protochlorophyllide a (MNXM163566; biggM:pchlda)
- NADPH (MNXM738702; chebi:57783), C21H26N7O17P3, charge -4, SMILES NC(=O)C1=CN([C@@H]2O[C@H](COP(=O)([O-])OP(=O)([O-])OC[C@H]3O[C@@H](N4C=NC5=C4N=CN=C5N)[C@H](OP(=O)([O-])[O-])[C@@H]3O)[C@@H](O)[C@H]2O)C=CC1
- NADP(+) (MNXM5; chebi:58349), C21H25N7O17P3, charge -3, SMILES NC(=O)C1=CC=C[N+]([C@@H]2O[C@H](COP(=O)([O-])OP(=O)([O-])OC[C@H]3O[C@@H](N4C=NC5=C4N=CN=C5N)[C@H](OP(=O)([O-])[O-])[C@@H]3O)[C@@H](O)[C@H]2O)=C1
- Chlorophyllide a (MNXM735405; biggM:chlld)

The same reaction in each source database:
- BiGG: Chlorophyllide a + Nicotinamide adenine dinucleotide phosphate = H+ + Nicotinamide adenine dinucleotide phosphate - reduced + Protochlorophyllide a + Photon (417 to 472 nm, indigo/blue)

Names: Protochlorophyllide oxidoreductase (light-dependent, 450 nm)

Source identifiers: BiGG PCHLD450OR
MetaNetX MNXR102403
